Mouse Umod PMID:21737451
Organism: Mus musculus
Type: Gene Ontology causal activity model

Activities:
1. activity of Umod [PMID 21737451]
   is causally upstream of or within intracellular chloride ion homeostasis [PMID 21737451] (significant change of intracellular chloride concentration)
2. activity of Umod [PMID 21737451]
   is causally upstream of or within protein localization to vacuole [PMID 21737451] (increased abundance of intracellular NKCC2 located in subapical vesicles)
3. activity of Umod [PMID 21737451]
   is causally upstream of or within, positive effect (+) protein phosphorylation [PMID 21737451] (base-line phosphorylation of NKCC2 was significantly decreased)
4. activity of Umod [PMID 21737451]
   is causally upstream of or within renal sodium ion absorption [PMID 21737451]

Gene products: Umod